Organism: Mus musculus
Source: miRTarBase
Content: experimentally tested microRNA to target interactions; genes are those of the organism named

Weak evidence from HITS-CLIP聽, PMID 24038734 (1):
Lmtk2

microRNA: hsa-miR-208a-3p
